Targeting IRE1Alpha-JNK-c-Jun/AP-1-sEH Signaling Pathway Improves Myocardial and Coronary Endothelial Function Following Global Myocardial Ischemia/Reperfusion
Targeting IRE1α-JNK-c-Jun/AP-1-sEH Signaling Pathway Improves Myocardial and Coronary Endothelial Function Following Global Myocardial Ischemia/Reperfusion. Hong-Mei Xue, et al. Int J Med Sci. 2022;19(9):1460-1472. PMC9413556, F1

Illustration of the rationale behind the signaling pathway proposed in this study. Black solid lines indicate the relationship among factors that have been established in previous studies. Red dotted lines visually show the putative signaling pathway explored in this study.

Possible Homo sapiens genes, matched automatically to the figure's text: EIF2A, ATF4, ATF6, XBP1
